protein S100-A4
KEGG ortholog K23761
Symbol: S100A4

## Pathways
  Cornified envelope formation (map04382)

## Functional classification
  KEGG Orthology (KO) > Brite Hierarchies > Protein families: signaling and cellular processes > Domain-containing proteins not elsewhere classified
  Domain-containing proteins not elsewhere classified > EF-hand domain-containing proteins > S100 proteins

## Genes in model organisms
  Homo sapiens (human): S100A4
  Mus musculus (house mouse): S100a4
  Rattus norvegicus (rat): S100a4
  Danio rerio (zebrafish): icn2, icn

## Cross-references
  TC: 8.A.81.1

## References
  Engelkamp D et al. S100 alpha, CAPL, and CACY: molecular cloning and expression analysis of three calcium-binding proteins from human heart. Biochemistry 31:10258-64 (1992) PMID:1384693
